Curated chemical-gene interactions, Comparative Toxicogenomics Database
Organism: Bradysia odoriphaga

The compound results in increased expression of mRNA:
- GSTD2 (PMID 31411878)

Interactions in context:
- GSTD2 mRNA results in decreased susceptibility to the compound (PMID 31411878)
- GSTD2 protein inhibits the reaction [the compound results in increased abundance of Reactive Oxygen Species] (PMID 31411878)

Effects on cell and tissue processes:
- the compound results in increased positive regulation of glutathione peroxidase activity, in Tissues (PMID 31411878)
- GSTD2 mRNA promotes the reaction [the compound results in increased positive regulation of glutathione peroxidase activity], in Tissues (PMID 31411878)
- the compound results in increased positive regulation of reactive oxygen species biosynthetic process, in Tissues (PMID 31411878)

Compound: clothianidin (MeSH C480342)
